A compound

Properties:
Formula: C19H22O9
Exact mass: 394.1264
Mol weight: 394.37

Classification:
Lipids > PK  Polyketides > PK13 Aromatic polyketides > PK1311 Benzopyranoids
Phytochemical compounds > Polyketides > Pyrones > Chromones
Glycosides > C-glycosides

Name of this compound: Aloesin
KEGG compound C08994

Cross-references:
CAS: 30861-27-9
PubChem: 11186
ChEBI: 2608
KNApSAcK: C00002415
NIKKAJI: J17.941H
